Organism: Homo sapiens

Regulation collected from pathway and interaction resources:
1. [this gene product] ([this gene product]) acts on [this gene product] [CellChatDB; PMID 32694982, 35253643]
2. PCDHA10 (Protocadherin alpha-10) activates [this gene product] [SIGNOR; PMID 16697637]
3. PCDHA2 (Protocadherin alpha-2) activates [this gene product] [SIGNOR; PMID 16697637]
4. AR (Androgen receptor) regulates transcription of [this gene product] [HTRIdb; PMID 20610535]

Intercellular roles and location: adhesion, cell adhesion, cell surface, cell surface ligand, extracellular, intracellular, plasma membrane, plasma membrane transmembrane, receptor, transmembrane

Target: PCDHGB3
Identifier: Q9Y5G1
Protein name: Protocadherin gamma-B3